Type: synthetic organic

Targets:
- ABL proto-oncogene 1, non-receptor tyrosine kinase [ABL1] (inhibitor, inhibition; pIC50 6.3; human; PMID 27115835)
- BLK proto-oncogene, Src family tyrosine kinase [BLK] (inhibitor, inhibition, family selective; pIC50 8.3; human; PMID 27115835)
- FGR proto-oncogene, Src family tyrosine kinase [FGR] (inhibitor, inhibition, family selective; pIC50 9.3; human; PMID 27115835)
- FYN proto-oncogene, Src family tyrosine kinase [FYN] (inhibitor, inhibition, family selective; pIC50 8.7; human; PMID 27115835)
- fyn related Src family tyrosine kinase [FRK] (inhibitor, inhibition, family selective; pIC50 8.6; human; PMID 27115835)
- HCK proto-oncogene, Src family tyrosine kinase [HCK] (inhibitor, inhibition; pIC50 8.6; human; PMID 27115835)
- LCK proto-oncogene, Src family tyrosine kinase [LCK] (inhibitor, inhibition, family selective; pIC50 9.3; human; PMID 27115835)
- LYN proto-oncogene, Src family tyrosine kinase [LYN] (inhibitor, inhibition, family selective; pIC50 9.1; human; PMID 27115835)
- SRC proto-oncogene, non-receptor tyrosine kinase [SRC] (inhibitor, inhibition, family selective; pIC50 9.3; human; PMID 27115835)
- YES proto-oncogene 1, Src family tyrosine kinase [YES1] (inhibitor, inhibition, family selective; pIC50 9.3; human; PMID 27115835)

Ligand: eCF506